# Fur regulon

Organism: Moritella sp. PE36
Source: RegPrecise 3
Regulator type: Transcription factor
Regulation mode: repressor (activator)
Size: 58 genes in 23 operons
Method: comparative genomics reconstruction; positions are relative to the first gene's start codon

Regulated operons:
Operon PE36_17310
  Site: GAATGATAGTAATTCTCATTT at -75 (score 5.5)
  PE36_17310: heme transport protein HutA
Operon PE36_21674-PE36_21669-PE36_21664-PE36_21659-PE36_21654
  Site: TAGTGACAATGATTCTCATTT at -71 (score 5.6)
  PE36_21674: permease
  PE36_21669: probable TonB-dependent receptor
  PE36_21664: Iron(III) dicitrate transport ATP-binding protein FecE (TC 3.A.1.14.1)
  PE36_21659: ABC-type Fe3+-hydroxamate transport system, periplasmic component
  PE36_21654: ferrichrome transport system permease protein FhuB
Operon PCNPT3_10053-PE36_21069-PE36_21064-PE36_21059
  Site: TATTGGTTATCATTCTCATCA at -42 (score 4.6)
  PCNPT3_10053 (PE36_21074): ABC transporter ATP-binding protein
  PE36_21069: putative Iron-compound ABC transporter, permease protein
  PE36_21064: iron(III) dicitrate transport system permease protein
  PE36_21059: putative ferrichrome-binding protein
Operon PE36_19050
  Site: TAATGGTAATAATTATCAGTA at -88 (score 5.3)
  PE36_19050: outer membrane ferric siderophore receptor, putative
Operon PE36_21054
  Site: AAATAAGAACGATTCCTATTT at -81 (score 5.3)
  PE36_21054: TonB-dependent receptor
Operon PE36_01637
  Sites: TAATGAAAATGGTAATGATTA at -108 (score 4.8); AAATGGTAATGATTATCAATT at -102 (score 5.8)
  PE36_01637: putative putative ferrichrome-iron receptor
Operon PE36_11667-PE36_11662
  Sites: CTGTGATAATGATTTTTATTT at -76 (score 4.9); TAATGATTTTTATTTGCAATT at -70 (score 4.8); AATTGATAATAAATCTCATTA at -53 (score 5.8)
  PE36_11667: hypothetical protein
  PE36_11662: ABC transporter, ATP-binding protein
Operon PE36_09923
  Site: GAACGATAATAATTATCATTT at -46 (score 5.6)
  PE36_09923: ferrichrome-iron receptor
Operon PE36_21679
  Site: AAATGAGAATCATTGTCACTA at -55 (score 5.6)
  PE36_21679: putative siderophore biosynthesis protein IucC
Operon hutB-hutC-hutD
  Site: TAATGCAACCAATTCTCATTT at -150 (score 5.2)
  hutB (PE36_06587): Hemin ABC transport system, periplasmic component
  hutC (PE36_06582): Hemin ABC transporter, permease protein
  hutD (PE36_06577): Hemin ABC transporter, ATP-binding protein
Operon sitA-sitB-sitC-sitD
  Site: TAATGATAATAATTCTCATTT at -85 (score 6.3)
  sitA (PE36_17360): Manganese ABC transporter, periplasmic-binding protein SitA
  sitB (PE36_17355): Manganese ABC transporter, ATP-binding protein SitB
  sitC (PE36_17350): Manganese ABC transporter, inner membrane permease protein SitC
  sitD (PE36_17345): Manganese ABC transporter, inner membrane permease protein SitD
Operon hutX-hutZ
  Site: AAATGAGAATTGGTTGCATTA at -86 (score 5.2)
  hutX (PE36_06592): Putative heme iron utilization protein
  hutZ (PE36_06597): Pyridoxamine 5'-phosphate oxidase-related putative heme iron utilization protein # hutZ
Operon fhuB
  Sites: AAATGAGAATGATTAATGTTA at -103 (score 4.9); TAATGAAAATTAAATTGATTT at -2 (score 4.8)
  fhuB (PE36_19080): ABC transporter ATP-binding protein YojI
Operon PE36_14229
  Site: TAATGATAACCATTCTTAATC at -58 (score 5.3)
  PE36_14229: hypothetical protein
Operon PE36_14199-PE36_14204
  Site: TAATACGAACCATTCTCATTA at -58 (score 5.4)
  PE36_14199: hypothetical protein
  PE36_14204: hypothetical protein
Operon PE36_02327-fecF-fecD-fecE-PE36_02307-AHA_4251-exbB2-exbD2-tonB2-PE36_02282
  Site: TAATGAAAATTGTTATCATTT at -94 (score 6.2)
  PE36_02327: Ferric siderophore receptor-like protein, TonB-dependent
  fecF (PE36_02322): Iron(III) dicitrate transport system periplasmic substrate-binding transport protein
  fecD (PE36_02317): Iron(III) dicitrate transport system permease protein FecD (TC 3.A.1.14.1)
  fecE (PE36_02312): Iron(III) dicitrate transport ATP-binding protein FecE (TC 3.A.1.14.1)
  PE36_02307: TonB system biopolymer transport component; Chromosome segregation ATPase
  AHA_4251 (PE36_02302): TonB system biopolymer transport component
  exbB2 (PE36_02297): Ferric siderophore transport system, biopolymer transport protein ExbB
  exbD2 (PE36_02292): Ferric siderophore transport system, biopolymer transport protein ExbD
  tonB2 (PE36_02287): Ferric siderophore transport system, periplasmic binding protein TonB
  PE36_02282: TPR domain protein, putative component of TonB system
Operon PE36_10008
  Sites: TAAAGATTATCTTTTTCATTT at -197 (score 4.5); AATTGCGAATAGTTTTCATTT at -85 (score 5.7)
  PE36_10008: hypothetical protein
Operon PCNPT3_00166-PCNPT3_00171-exbB2-exbD2-tonB2-PCNPT3_00191
  Site: TAAATACAATGATTCTCATTT at -106 (score 4.9)
  PCNPT3_00166 (PE36_07037): TonB system biopolymer transport component
  PCNPT3_00171 (PE36_07032): MotA/TolQ/ExbB proton channel family protein
  exbB2 (PE36_07027): Biopolymer transport protein ExbB
  exbD2 (PE36_07022): Biopolymer transport protein ExbD
  tonB2 (PE36_07017): TonB protein
  PCNPT3_00191 (PE36_07012): TPR domain protein, putative component of TonB system
Operon PE36_08636
  Site: TTATGATAATAATTTTTATCT at -139 (score 5.4)
  PE36_08636: hypothetical outer membrane protein
Operon PE36_17585-PE36_17590-PE36_17595-PE36_17600-PE36_17605
  Site: TAATACGAACAATTATCATTT at -35 (score 5.5)
  PE36_17585: Ferric anguibactin-binding protein
  PE36_17590: catechol siderophore ABC transporter, permease protein
  PE36_17595: ferric anguibactin transport system permease protein FatC
  PE36_17600: ferric anguibactin transport ATP-binding protein
  PE36_17605: vulnibactin utilization protein ViuB
Operon fbpA-fbpB-fbpC
  Site: TTATGAGAATTATTATCATTT at -102 (score 6)
  fbpA (PE36_07672): Ferric iron ABC transporter, iron-binding protein
  fbpB (PE36_07667): Ferric iron ABC transporter, permease protein
  fbpC (PE36_07662): Ferric iron ABC transporter, ATP-binding protein
Operon irpA
  Sites: TAATGATAATAATTATTATTC at -80 (score 5.7); CAATGCAAATAACTATCATTA at -57 (score 4.8)
  irpA (PE36_01255): Iron-regulated protein A precursor
Operon PE36_09918
  Site: AAATGAGAATTATTCTTATAA at -79 (score 5.7)
  PE36_09918: Transcriptional regulator, AraC family

Biological process: Iron homeostasis
Effector: Iron ion, (Fe2+)
Regulator family: FUR
Regulator locus tag: PE36_02509
Regulog: Fur - Psychromonadaceae/Aeromonadales
